N-(1,3-dimethylbutyl)-N'-phenyl-p-phenylenediamine quinone (part 6 of 8)
Mus musculus, Comparative Toxicogenomics Database, MeSH C000729973

- [N-(1,3-dimethylbutyl)-N'-phenyl-1,4-phenylenediamine results in increased abundance of N-(1,3-dimethylbutyl)-N'-phenyl-p-phenylenediamine quinone] which results in increased expression of PPP1CCB mRNA (PMID 38574660)
- [N-(1,3-dimethylbutyl)-N'-phenyl-1,4-phenylenediamine results in increased abundance of N-(1,3-dimethylbutyl)-N'-phenyl-p-phenylenediamine quinone] which results in increased expression of PPP1R13L mRNA (PMID 38574660)
- [N-(1,3-dimethylbutyl)-N'-phenyl-1,4-phenylenediamine results in increased abundance of N-(1,3-dimethylbutyl)-N'-phenyl-p-phenylenediamine quinone] which results in decreased expression of PPP1R16B mRNA (PMID 38574660)
- [N-(1,3-dimethylbutyl)-N'-phenyl-1,4-phenylenediamine results in increased abundance of N-(1,3-dimethylbutyl)-N'-phenyl-p-phenylenediamine quinone] which results in decreased expression of PPP1R9A mRNA (PMID 38574660)
- [N-(1,3-dimethylbutyl)-N'-phenyl-1,4-phenylenediamine results in increased abundance of N-(1,3-dimethylbutyl)-N'-phenyl-p-phenylenediamine quinone] which results in increased expression of PPP2R3D mRNA (PMID 38574660)
- [N-(1,3-dimethylbutyl)-N'-phenyl-1,4-phenylenediamine results in increased abundance of N-(1,3-dimethylbutyl)-N'-phenyl-p-phenylenediamine quinone] which results in decreased expression of PRICKLE1 mRNA (PMID 38574660)
- [N-(1,3-dimethylbutyl)-N'-phenyl-1,4-phenylenediamine results in increased abundance of N-(1,3-dimethylbutyl)-N'-phenyl-p-phenylenediamine quinone] which results in decreased expression of PRKD3 mRNA (PMID 38574660)
- [N-(1,3-dimethylbutyl)-N'-phenyl-1,4-phenylenediamine results in increased abundance of N-(1,3-dimethylbutyl)-N'-phenyl-p-phenylenediamine quinone] which results in decreased expression of PRKRA mRNA (PMID 38574660)
- [N-(1,3-dimethylbutyl)-N'-phenyl-1,4-phenylenediamine results in increased abundance of N-(1,3-dimethylbutyl)-N'-phenyl-p-phenylenediamine quinone] which results in decreased expression of PRLR mRNA (PMID 38574660)
- [N-(1,3-dimethylbutyl)-N'-phenyl-1,4-phenylenediamine results in increased abundance of N-(1,3-dimethylbutyl)-N'-phenyl-p-phenylenediamine quinone] which results in increased expression of PRM1 mRNA (PMID 38574660)
- [N-(1,3-dimethylbutyl)-N'-phenyl-1,4-phenylenediamine results in increased abundance of N-(1,3-dimethylbutyl)-N'-phenyl-p-phenylenediamine quinone] which results in increased expression of PRM2 mRNA (PMID 38574660)
- [N-(1,3-dimethylbutyl)-N'-phenyl-1,4-phenylenediamine results in increased abundance of N-(1,3-dimethylbutyl)-N'-phenyl-p-phenylenediamine quinone] which results in increased expression of PRM3 mRNA (PMID 38574660)
- [N-(1,3-dimethylbutyl)-N'-phenyl-1,4-phenylenediamine results in increased abundance of N-(1,3-dimethylbutyl)-N'-phenyl-p-phenylenediamine quinone] which results in decreased expression of PROS1 mRNA (PMID 38574660)
- [N-(1,3-dimethylbutyl)-N'-phenyl-1,4-phenylenediamine results in increased abundance of N-(1,3-dimethylbutyl)-N'-phenyl-p-phenylenediamine quinone] which results in increased expression of PRR19 mRNA (PMID 38574660)
- [N-(1,3-dimethylbutyl)-N'-phenyl-1,4-phenylenediamine results in increased abundance of N-(1,3-dimethylbutyl)-N'-phenyl-p-phenylenediamine quinone] which results in increased expression of PRR22 mRNA (PMID 38574660)
- [N-(1,3-dimethylbutyl)-N'-phenyl-1,4-phenylenediamine results in increased abundance of N-(1,3-dimethylbutyl)-N'-phenyl-p-phenylenediamine quinone] which results in increased expression of PRRG2 mRNA (PMID 38574660)
- [N-(1,3-dimethylbutyl)-N'-phenyl-1,4-phenylenediamine results in increased abundance of N-(1,3-dimethylbutyl)-N'-phenyl-p-phenylenediamine quinone] which results in increased expression of PRSS21 mRNA (PMID 38574660)
- [N-(1,3-dimethylbutyl)-N'-phenyl-1,4-phenylenediamine results in increased abundance of N-(1,3-dimethylbutyl)-N'-phenyl-p-phenylenediamine quinone] which results in increased expression of PRSS43 mRNA (PMID 38574660)
- [N-(1,3-dimethylbutyl)-N'-phenyl-1,4-phenylenediamine results in increased abundance of N-(1,3-dimethylbutyl)-N'-phenyl-p-phenylenediamine quinone] which results in increased expression of PRSS44 mRNA (PMID 38574660)
- [N-(1,3-dimethylbutyl)-N'-phenyl-1,4-phenylenediamine results in increased abundance of N-(1,3-dimethylbutyl)-N'-phenyl-p-phenylenediamine quinone] which results in increased expression of PRSS48 mRNA (PMID 38574660)
- [N-(1,3-dimethylbutyl)-N'-phenyl-1,4-phenylenediamine results in increased abundance of N-(1,3-dimethylbutyl)-N'-phenyl-p-phenylenediamine quinone] which results in increased expression of PRSS51 mRNA (PMID 38574660)
- [N-(1,3-dimethylbutyl)-N'-phenyl-1,4-phenylenediamine results in increased abundance of N-(1,3-dimethylbutyl)-N'-phenyl-p-phenylenediamine quinone] which results in increased expression of PRSS52 mRNA (PMID 38574660)
- [N-(1,3-dimethylbutyl)-N'-phenyl-1,4-phenylenediamine results in increased abundance of N-(1,3-dimethylbutyl)-N'-phenyl-p-phenylenediamine quinone] which results in increased expression of PRSS55 mRNA (PMID 38574660)
- [N-(1,3-dimethylbutyl)-N'-phenyl-1,4-phenylenediamine results in increased abundance of N-(1,3-dimethylbutyl)-N'-phenyl-p-phenylenediamine quinone] which results in decreased expression of PSAT1 mRNA (PMID 38574660)
- [N-(1,3-dimethylbutyl)-N'-phenyl-1,4-phenylenediamine results in increased abundance of N-(1,3-dimethylbutyl)-N'-phenyl-p-phenylenediamine quinone] which results in decreased expression of PSMC6 mRNA (PMID 38574660)
- [N-(1,3-dimethylbutyl)-N'-phenyl-1,4-phenylenediamine results in increased abundance of N-(1,3-dimethylbutyl)-N'-phenyl-p-phenylenediamine quinone] which results in increased expression of PSMF1 mRNA (PMID 38574660)
- [N-(1,3-dimethylbutyl)-N'-phenyl-1,4-phenylenediamine results in increased abundance of N-(1,3-dimethylbutyl)-N'-phenyl-p-phenylenediamine quinone] which results in decreased expression of PTCHD1 mRNA (PMID 38574660)
- [N-(1,3-dimethylbutyl)-N'-phenyl-1,4-phenylenediamine results in increased abundance of N-(1,3-dimethylbutyl)-N'-phenyl-p-phenylenediamine quinone] which results in increased expression of PTGS2 mRNA (PMID 38574660)
- [N-(1,3-dimethylbutyl)-N'-phenyl-1,4-phenylenediamine results in increased abundance of N-(1,3-dimethylbutyl)-N'-phenyl-p-phenylenediamine quinone] which results in increased expression of PTPMT1 mRNA (PMID 38574660)
- [N-(1,3-dimethylbutyl)-N'-phenyl-1,4-phenylenediamine results in increased abundance of N-(1,3-dimethylbutyl)-N'-phenyl-p-phenylenediamine quinone] which results in decreased expression of PTPN11 mRNA (PMID 38574660)
- [N-(1,3-dimethylbutyl)-N'-phenyl-1,4-phenylenediamine results in increased abundance of N-(1,3-dimethylbutyl)-N'-phenyl-p-phenylenediamine quinone] which results in decreased expression of PUM3 mRNA (PMID 38574660)
- [N-(1,3-dimethylbutyl)-N'-phenyl-1,4-phenylenediamine results in increased abundance of N-(1,3-dimethylbutyl)-N'-phenyl-p-phenylenediamine quinone] which results in decreased expression of PUS7 mRNA (PMID 38574660)
- [N-(1,3-dimethylbutyl)-N'-phenyl-1,4-phenylenediamine results in increased abundance of N-(1,3-dimethylbutyl)-N'-phenyl-p-phenylenediamine quinone] which results in increased expression of PWWP2B mRNA (PMID 38574660)
- [N-(1,3-dimethylbutyl)-N'-phenyl-1,4-phenylenediamine results in increased abundance of N-(1,3-dimethylbutyl)-N'-phenyl-p-phenylenediamine quinone] which results in decreased expression of PYGM mRNA (PMID 38574660)
- [N-(1,3-dimethylbutyl)-N'-phenyl-1,4-phenylenediamine results in increased abundance of N-(1,3-dimethylbutyl)-N'-phenyl-p-phenylenediamine quinone] which results in decreased expression of QPCT mRNA (PMID 38574660)
- [N-(1,3-dimethylbutyl)-N'-phenyl-1,4-phenylenediamine results in increased abundance of N-(1,3-dimethylbutyl)-N'-phenyl-p-phenylenediamine quinone] which results in increased expression of QRICH2 mRNA (PMID 38574660)
- [N-(1,3-dimethylbutyl)-N'-phenyl-1,4-phenylenediamine results in increased abundance of N-(1,3-dimethylbutyl)-N'-phenyl-p-phenylenediamine quinone] which results in decreased expression of QSER1 mRNA (PMID 38574660)
- [N-(1,3-dimethylbutyl)-N'-phenyl-1,4-phenylenediamine results in increased abundance of N-(1,3-dimethylbutyl)-N'-phenyl-p-phenylenediamine quinone] which results in increased expression of R3HCC1 mRNA (PMID 38574660)
- [N-(1,3-dimethylbutyl)-N'-phenyl-1,4-phenylenediamine results in increased abundance of N-(1,3-dimethylbutyl)-N'-phenyl-p-phenylenediamine quinone] which results in decreased expression of RAB12 mRNA (PMID 38574660)
- [N-(1,3-dimethylbutyl)-N'-phenyl-1,4-phenylenediamine results in increased abundance of N-(1,3-dimethylbutyl)-N'-phenyl-p-phenylenediamine quinone] which results in decreased expression of RAB14 mRNA (PMID 38574660)
- [N-(1,3-dimethylbutyl)-N'-phenyl-1,4-phenylenediamine results in increased abundance of N-(1,3-dimethylbutyl)-N'-phenyl-p-phenylenediamine quinone] which results in decreased expression of RAB18 mRNA (PMID 38574660)
- [N-(1,3-dimethylbutyl)-N'-phenyl-1,4-phenylenediamine results in increased abundance of N-(1,3-dimethylbutyl)-N'-phenyl-p-phenylenediamine quinone] which results in decreased expression of RAB31 mRNA (PMID 38574660)
- [N-(1,3-dimethylbutyl)-N'-phenyl-1,4-phenylenediamine results in increased abundance of N-(1,3-dimethylbutyl)-N'-phenyl-p-phenylenediamine quinone] which results in decreased expression of RAB34 mRNA (PMID 38574660)
- [N-(1,3-dimethylbutyl)-N'-phenyl-1,4-phenylenediamine results in increased abundance of N-(1,3-dimethylbutyl)-N'-phenyl-p-phenylenediamine quinone] which results in increased expression of RABEPK mRNA (PMID 38574660)
- [N-(1,3-dimethylbutyl)-N'-phenyl-1,4-phenylenediamine results in increased abundance of N-(1,3-dimethylbutyl)-N'-phenyl-p-phenylenediamine quinone] which results in decreased expression of RAD51AP2 mRNA (PMID 38574660)
- [N-(1,3-dimethylbutyl)-N'-phenyl-1,4-phenylenediamine results in increased abundance of N-(1,3-dimethylbutyl)-N'-phenyl-p-phenylenediamine quinone] which results in decreased expression of RALB mRNA (PMID 38574660)
- [N-(1,3-dimethylbutyl)-N'-phenyl-1,4-phenylenediamine results in increased abundance of N-(1,3-dimethylbutyl)-N'-phenyl-p-phenylenediamine quinone] which results in decreased expression of RAMP1 mRNA (PMID 38574660)
- [N-(1,3-dimethylbutyl)-N'-phenyl-1,4-phenylenediamine results in increased abundance of N-(1,3-dimethylbutyl)-N'-phenyl-p-phenylenediamine quinone] which results in increased expression of RAMP3 mRNA (PMID 38574660)
- [N-(1,3-dimethylbutyl)-N'-phenyl-1,4-phenylenediamine results in increased abundance of N-(1,3-dimethylbutyl)-N'-phenyl-p-phenylenediamine quinone] which results in decreased expression of RANBP2 mRNA (PMID 38574660)
- [N-(1,3-dimethylbutyl)-N'-phenyl-1,4-phenylenediamine results in increased abundance of N-(1,3-dimethylbutyl)-N'-phenyl-p-phenylenediamine quinone] which results in increased expression of RAPSN mRNA (PMID 38574660)
- [N-(1,3-dimethylbutyl)-N'-phenyl-1,4-phenylenediamine results in increased abundance of N-(1,3-dimethylbutyl)-N'-phenyl-p-phenylenediamine quinone] which results in increased expression of RASA3 mRNA (PMID 38574660)
- [N-(1,3-dimethylbutyl)-N'-phenyl-1,4-phenylenediamine results in increased abundance of N-(1,3-dimethylbutyl)-N'-phenyl-p-phenylenediamine quinone] which results in increased expression of RASSF7 mRNA (PMID 38574660)
- [N-(1,3-dimethylbutyl)-N'-phenyl-1,4-phenylenediamine results in increased abundance of N-(1,3-dimethylbutyl)-N'-phenyl-p-phenylenediamine quinone] which results in decreased expression of RB1 mRNA (PMID 38574660)
- [N-(1,3-dimethylbutyl)-N'-phenyl-1,4-phenylenediamine results in increased abundance of N-(1,3-dimethylbutyl)-N'-phenyl-p-phenylenediamine quinone] which results in increased expression of RBAKDN mRNA (PMID 38574660)
- [N-(1,3-dimethylbutyl)-N'-phenyl-1,4-phenylenediamine results in increased abundance of N-(1,3-dimethylbutyl)-N'-phenyl-p-phenylenediamine quinone] which results in decreased expression of RBBP7 mRNA (PMID 38574660)
- [N-(1,3-dimethylbutyl)-N'-phenyl-1,4-phenylenediamine results in increased abundance of N-(1,3-dimethylbutyl)-N'-phenyl-p-phenylenediamine quinone] which results in decreased expression of RBM34 mRNA (PMID 38574660)
- [N-(1,3-dimethylbutyl)-N'-phenyl-1,4-phenylenediamine results in increased abundance of N-(1,3-dimethylbutyl)-N'-phenyl-p-phenylenediamine quinone] which results in decreased expression of RBMX mRNA (PMID 38574660)
- [N-(1,3-dimethylbutyl)-N'-phenyl-1,4-phenylenediamine results in increased abundance of N-(1,3-dimethylbutyl)-N'-phenyl-p-phenylenediamine quinone] which results in decreased expression of RBMXL1 mRNA (PMID 38574660)
- [N-(1,3-dimethylbutyl)-N'-phenyl-1,4-phenylenediamine results in increased abundance of N-(1,3-dimethylbutyl)-N'-phenyl-p-phenylenediamine quinone] which results in decreased expression of RBMY mRNA (PMID 38574660)
- [N-(1,3-dimethylbutyl)-N'-phenyl-1,4-phenylenediamine results in increased abundance of N-(1,3-dimethylbutyl)-N'-phenyl-p-phenylenediamine quinone] which results in decreased expression of RBMYF1 mRNA (PMID 38574660)
- [N-(1,3-dimethylbutyl)-N'-phenyl-1,4-phenylenediamine results in increased abundance of N-(1,3-dimethylbutyl)-N'-phenyl-p-phenylenediamine quinone] which results in decreased expression of RBMYF2 mRNA (PMID 38574660)
- [N-(1,3-dimethylbutyl)-N'-phenyl-1,4-phenylenediamine results in increased abundance of N-(1,3-dimethylbutyl)-N'-phenyl-p-phenylenediamine quinone] which results in decreased expression of RBPJ mRNA (PMID 38574660)
- [N-(1,3-dimethylbutyl)-N'-phenyl-1,4-phenylenediamine results in increased abundance of N-(1,3-dimethylbutyl)-N'-phenyl-p-phenylenediamine quinone] which results in decreased expression of RBX1-PS mRNA (PMID 38574660)
- [N-(1,3-dimethylbutyl)-N'-phenyl-1,4-phenylenediamine results in increased abundance of N-(1,3-dimethylbutyl)-N'-phenyl-p-phenylenediamine quinone] which results in increased expression of RD3 mRNA (PMID 38574660)
- [N-(1,3-dimethylbutyl)-N'-phenyl-1,4-phenylenediamine results in increased abundance of N-(1,3-dimethylbutyl)-N'-phenyl-p-phenylenediamine quinone] which results in decreased expression of RECK mRNA (PMID 38574660)
- [N-(1,3-dimethylbutyl)-N'-phenyl-1,4-phenylenediamine results in increased abundance of N-(1,3-dimethylbutyl)-N'-phenyl-p-phenylenediamine quinone] which results in decreased expression of REEP1 mRNA (PMID 38574660)
- [N-(1,3-dimethylbutyl)-N'-phenyl-1,4-phenylenediamine results in increased abundance of N-(1,3-dimethylbutyl)-N'-phenyl-p-phenylenediamine quinone] which results in decreased expression of REL mRNA (PMID 38574660)
- [N-(1,3-dimethylbutyl)-N'-phenyl-1,4-phenylenediamine results in increased abundance of N-(1,3-dimethylbutyl)-N'-phenyl-p-phenylenediamine quinone] which results in decreased expression of REPS2 mRNA (PMID 38574660)
- [N-(1,3-dimethylbutyl)-N'-phenyl-1,4-phenylenediamine results in increased abundance of N-(1,3-dimethylbutyl)-N'-phenyl-p-phenylenediamine quinone] which results in decreased expression of REST mRNA (PMID 38574660)
- [N-(1,3-dimethylbutyl)-N'-phenyl-1,4-phenylenediamine results in increased abundance of N-(1,3-dimethylbutyl)-N'-phenyl-p-phenylenediamine quinone] which results in decreased expression of RFX7 mRNA (PMID 38574660)
- [N-(1,3-dimethylbutyl)-N'-phenyl-1,4-phenylenediamine results in increased abundance of N-(1,3-dimethylbutyl)-N'-phenyl-p-phenylenediamine quinone] which results in decreased expression of RGS2 mRNA (PMID 38574660)
- [N-(1,3-dimethylbutyl)-N'-phenyl-1,4-phenylenediamine results in increased abundance of N-(1,3-dimethylbutyl)-N'-phenyl-p-phenylenediamine quinone] which results in increased expression of RGS3 mRNA (PMID 38574660)
- [N-(1,3-dimethylbutyl)-N'-phenyl-1,4-phenylenediamine results in increased abundance of N-(1,3-dimethylbutyl)-N'-phenyl-p-phenylenediamine quinone] which results in increased expression of RHBDD3 mRNA (PMID 38574660)
- [N-(1,3-dimethylbutyl)-N'-phenyl-1,4-phenylenediamine results in increased abundance of N-(1,3-dimethylbutyl)-N'-phenyl-p-phenylenediamine quinone] which results in decreased expression of RIC8B mRNA (PMID 38574660)
- [N-(1,3-dimethylbutyl)-N'-phenyl-1,4-phenylenediamine results in increased abundance of N-(1,3-dimethylbutyl)-N'-phenyl-p-phenylenediamine quinone] which results in decreased expression of RICTOR mRNA (PMID 38574660)
- [N-(1,3-dimethylbutyl)-N'-phenyl-1,4-phenylenediamine results in increased abundance of N-(1,3-dimethylbutyl)-N'-phenyl-p-phenylenediamine quinone] which results in increased expression of RILPL2 mRNA (PMID 38574660)
- N-(1,3-dimethylbutyl)-N'-phenyl-p-phenylenediamine quinone results in increased expression of and results in increased phosphorylation of RIPK1 protein (PMID 38412880)
- [N-(1,3-dimethylbutyl)-N'-phenyl-1,4-phenylenediamine results in increased abundance of N-(1,3-dimethylbutyl)-N'-phenyl-p-phenylenediamine quinone] which results in increased expression of RNF126 mRNA (PMID 38574660)
- [N-(1,3-dimethylbutyl)-N'-phenyl-1,4-phenylenediamine results in increased abundance of N-(1,3-dimethylbutyl)-N'-phenyl-p-phenylenediamine quinone] which results in increased expression of RNF151 mRNA (PMID 38574660)
- [N-(1,3-dimethylbutyl)-N'-phenyl-1,4-phenylenediamine results in increased abundance of N-(1,3-dimethylbutyl)-N'-phenyl-p-phenylenediamine quinone] which results in decreased expression of RNF217 mRNA (PMID 38574660)
- [N-(1,3-dimethylbutyl)-N'-phenyl-1,4-phenylenediamine results in increased abundance of N-(1,3-dimethylbutyl)-N'-phenyl-p-phenylenediamine quinone] which results in increased expression of RNF44 mRNA (PMID 38574660)
- [N-(1,3-dimethylbutyl)-N'-phenyl-1,4-phenylenediamine results in increased abundance of N-(1,3-dimethylbutyl)-N'-phenyl-p-phenylenediamine quinone] which results in decreased expression of ROCK2 mRNA (PMID 38574660)
- [N-(1,3-dimethylbutyl)-N'-phenyl-1,4-phenylenediamine results in increased abundance of N-(1,3-dimethylbutyl)-N'-phenyl-p-phenylenediamine quinone] which results in increased expression of ROR2 mRNA (PMID 38574660)
- [N-(1,3-dimethylbutyl)-N'-phenyl-1,4-phenylenediamine results in increased abundance of N-(1,3-dimethylbutyl)-N'-phenyl-p-phenylenediamine quinone] which results in decreased expression of RPA2 mRNA (PMID 38574660)
- [N-(1,3-dimethylbutyl)-N'-phenyl-1,4-phenylenediamine results in increased abundance of N-(1,3-dimethylbutyl)-N'-phenyl-p-phenylenediamine quinone] which results in decreased expression of RPL10A-PS1 mRNA (PMID 38574660)
- [N-(1,3-dimethylbutyl)-N'-phenyl-1,4-phenylenediamine results in increased abundance of N-(1,3-dimethylbutyl)-N'-phenyl-p-phenylenediamine quinone] which results in increased expression of RPL17 mRNA (PMID 38574660)
- [N-(1,3-dimethylbutyl)-N'-phenyl-1,4-phenylenediamine results in increased abundance of N-(1,3-dimethylbutyl)-N'-phenyl-p-phenylenediamine quinone] which results in decreased expression of RPL17-PS10 mRNA (PMID 38574660)
- [N-(1,3-dimethylbutyl)-N'-phenyl-1,4-phenylenediamine results in increased abundance of N-(1,3-dimethylbutyl)-N'-phenyl-p-phenylenediamine quinone] which results in increased expression of RPL18A mRNA (PMID 38574660)
- [N-(1,3-dimethylbutyl)-N'-phenyl-1,4-phenylenediamine results in increased abundance of N-(1,3-dimethylbutyl)-N'-phenyl-p-phenylenediamine quinone] which results in decreased expression of RPL19-PS11 mRNA (PMID 38574660)
- [N-(1,3-dimethylbutyl)-N'-phenyl-1,4-phenylenediamine results in increased abundance of N-(1,3-dimethylbutyl)-N'-phenyl-p-phenylenediamine quinone] which results in increased expression of RPL30-PS10 mRNA (PMID 38574660)
- [N-(1,3-dimethylbutyl)-N'-phenyl-1,4-phenylenediamine results in increased abundance of N-(1,3-dimethylbutyl)-N'-phenyl-p-phenylenediamine quinone] which results in increased expression of RPL31-PS11 mRNA (PMID 38574660)
- [N-(1,3-dimethylbutyl)-N'-phenyl-1,4-phenylenediamine results in increased abundance of N-(1,3-dimethylbutyl)-N'-phenyl-p-phenylenediamine quinone] which results in increased expression of RPL36 mRNA (PMID 38574660)
- [N-(1,3-dimethylbutyl)-N'-phenyl-1,4-phenylenediamine results in increased abundance of N-(1,3-dimethylbutyl)-N'-phenyl-p-phenylenediamine quinone] which results in increased expression of RPL37A mRNA (PMID 38574660)
- [N-(1,3-dimethylbutyl)-N'-phenyl-1,4-phenylenediamine results in increased abundance of N-(1,3-dimethylbutyl)-N'-phenyl-p-phenylenediamine quinone] which results in increased expression of RPL38 mRNA (PMID 38574660)
- [N-(1,3-dimethylbutyl)-N'-phenyl-1,4-phenylenediamine results in increased abundance of N-(1,3-dimethylbutyl)-N'-phenyl-p-phenylenediamine quinone] which results in increased expression of RPL41 mRNA (PMID 38574660)
- [N-(1,3-dimethylbutyl)-N'-phenyl-1,4-phenylenediamine results in increased abundance of N-(1,3-dimethylbutyl)-N'-phenyl-p-phenylenediamine quinone] which results in decreased expression of RPP14 mRNA (PMID 38574660)
- [N-(1,3-dimethylbutyl)-N'-phenyl-1,4-phenylenediamine results in increased abundance of N-(1,3-dimethylbutyl)-N'-phenyl-p-phenylenediamine quinone] which results in increased expression of RPS25-PS1 mRNA (PMID 38574660)
- [N-(1,3-dimethylbutyl)-N'-phenyl-1,4-phenylenediamine results in increased abundance of N-(1,3-dimethylbutyl)-N'-phenyl-p-phenylenediamine quinone] which results in increased expression of RPS27 mRNA (PMID 38574660)
- [N-(1,3-dimethylbutyl)-N'-phenyl-1,4-phenylenediamine results in increased abundance of N-(1,3-dimethylbutyl)-N'-phenyl-p-phenylenediamine quinone] which results in increased expression of RPS28 mRNA (PMID 38574660)
- [N-(1,3-dimethylbutyl)-N'-phenyl-1,4-phenylenediamine results in increased abundance of N-(1,3-dimethylbutyl)-N'-phenyl-p-phenylenediamine quinone] which results in increased expression of RPS29 mRNA (PMID 38574660)
- [N-(1,3-dimethylbutyl)-N'-phenyl-1,4-phenylenediamine results in increased abundance of N-(1,3-dimethylbutyl)-N'-phenyl-p-phenylenediamine quinone] which results in decreased expression of RPS6KA2 mRNA (PMID 38574660)
- [N-(1,3-dimethylbutyl)-N'-phenyl-1,4-phenylenediamine results in increased abundance of N-(1,3-dimethylbutyl)-N'-phenyl-p-phenylenediamine quinone] which results in decreased expression of RPS6KA3 mRNA (PMID 38574660)
- [N-(1,3-dimethylbutyl)-N'-phenyl-1,4-phenylenediamine results in increased abundance of N-(1,3-dimethylbutyl)-N'-phenyl-p-phenylenediamine quinone] which results in decreased expression of RPS6KA5 mRNA (PMID 38574660)
- [N-(1,3-dimethylbutyl)-N'-phenyl-1,4-phenylenediamine results in increased abundance of N-(1,3-dimethylbutyl)-N'-phenyl-p-phenylenediamine quinone] which results in decreased expression of RRAGB mRNA (PMID 38574660)
- [N-(1,3-dimethylbutyl)-N'-phenyl-1,4-phenylenediamine results in increased abundance of N-(1,3-dimethylbutyl)-N'-phenyl-p-phenylenediamine quinone] which results in decreased expression of RRAS2 mRNA (PMID 38574660)
- [N-(1,3-dimethylbutyl)-N'-phenyl-1,4-phenylenediamine results in increased abundance of N-(1,3-dimethylbutyl)-N'-phenyl-p-phenylenediamine quinone] which results in increased expression of RSPH6A mRNA (PMID 38574660)
- [N-(1,3-dimethylbutyl)-N'-phenyl-1,4-phenylenediamine results in increased abundance of N-(1,3-dimethylbutyl)-N'-phenyl-p-phenylenediamine quinone] which results in increased expression of RSPH9 mRNA (PMID 38574660)
- [N-(1,3-dimethylbutyl)-N'-phenyl-1,4-phenylenediamine results in increased abundance of N-(1,3-dimethylbutyl)-N'-phenyl-p-phenylenediamine quinone] which results in decreased expression of RTL4 mRNA (PMID 38574660)
- [N-(1,3-dimethylbutyl)-N'-phenyl-1,4-phenylenediamine results in increased abundance of N-(1,3-dimethylbutyl)-N'-phenyl-p-phenylenediamine quinone] which results in increased expression of S1PR3 mRNA (PMID 38574660)
- [N-(1,3-dimethylbutyl)-N'-phenyl-1,4-phenylenediamine results in increased abundance of N-(1,3-dimethylbutyl)-N'-phenyl-p-phenylenediamine quinone] which results in increased expression of SAA3 mRNA (PMID 38574660)
- [N-(1,3-dimethylbutyl)-N'-phenyl-1,4-phenylenediamine results in increased abundance of N-(1,3-dimethylbutyl)-N'-phenyl-p-phenylenediamine quinone] which results in increased expression of SALL3 mRNA (PMID 38574660)
- [N-(1,3-dimethylbutyl)-N'-phenyl-1,4-phenylenediamine results in increased abundance of N-(1,3-dimethylbutyl)-N'-phenyl-p-phenylenediamine quinone] which results in increased expression of SAMD4B mRNA (PMID 38574660)
- [N-(1,3-dimethylbutyl)-N'-phenyl-1,4-phenylenediamine results in increased abundance of N-(1,3-dimethylbutyl)-N'-phenyl-p-phenylenediamine quinone] which results in decreased expression of SAMD9L mRNA (PMID 38574660)
- [N-(1,3-dimethylbutyl)-N'-phenyl-1,4-phenylenediamine results in increased abundance of N-(1,3-dimethylbutyl)-N'-phenyl-p-phenylenediamine quinone] which results in decreased expression of SAMTOR mRNA (PMID 38574660)
- [N-(1,3-dimethylbutyl)-N'-phenyl-1,4-phenylenediamine results in increased abundance of N-(1,3-dimethylbutyl)-N'-phenyl-p-phenylenediamine quinone] which results in increased expression of SARDH mRNA (PMID 38574660)
- [N-(1,3-dimethylbutyl)-N'-phenyl-1,4-phenylenediamine results in increased abundance of N-(1,3-dimethylbutyl)-N'-phenyl-p-phenylenediamine quinone] which results in increased expression of SAYSD1 mRNA (PMID 38574660)
- [N-(1,3-dimethylbutyl)-N'-phenyl-1,4-phenylenediamine results in increased abundance of N-(1,3-dimethylbutyl)-N'-phenyl-p-phenylenediamine quinone] which results in decreased expression of SCAF11 mRNA (PMID 38574660)
- [N-(1,3-dimethylbutyl)-N'-phenyl-1,4-phenylenediamine results in increased abundance of N-(1,3-dimethylbutyl)-N'-phenyl-p-phenylenediamine quinone] which results in decreased expression of SCAF8 mRNA (PMID 38574660)
- [N-(1,3-dimethylbutyl)-N'-phenyl-1,4-phenylenediamine results in increased abundance of N-(1,3-dimethylbutyl)-N'-phenyl-p-phenylenediamine quinone] which results in decreased expression of SCARA3 mRNA (PMID 38574660)
- [N-(1,3-dimethylbutyl)-N'-phenyl-1,4-phenylenediamine results in increased abundance of N-(1,3-dimethylbutyl)-N'-phenyl-p-phenylenediamine quinone] which results in decreased expression of SCRN1 mRNA (PMID 38574660)
- [N-(1,3-dimethylbutyl)-N'-phenyl-1,4-phenylenediamine results in increased abundance of N-(1,3-dimethylbutyl)-N'-phenyl-p-phenylenediamine quinone] which results in increased expression of SCRT1 mRNA (PMID 38574660)
- [N-(1,3-dimethylbutyl)-N'-phenyl-1,4-phenylenediamine results in increased abundance of N-(1,3-dimethylbutyl)-N'-phenyl-p-phenylenediamine quinone] which results in increased expression of SDF2L1 mRNA (PMID 38574660)
- [N-(1,3-dimethylbutyl)-N'-phenyl-1,4-phenylenediamine results in increased abundance of N-(1,3-dimethylbutyl)-N'-phenyl-p-phenylenediamine quinone] which results in decreased expression of SELENOP mRNA (PMID 38574660)
- [N-(1,3-dimethylbutyl)-N'-phenyl-1,4-phenylenediamine results in increased abundance of N-(1,3-dimethylbutyl)-N'-phenyl-p-phenylenediamine quinone] which results in decreased expression of SEMA3C mRNA (PMID 38574660)
- [N-(1,3-dimethylbutyl)-N'-phenyl-1,4-phenylenediamine results in increased abundance of N-(1,3-dimethylbutyl)-N'-phenyl-p-phenylenediamine quinone] which results in decreased expression of SEPHS1 mRNA (PMID 38574660)
- [N-(1,3-dimethylbutyl)-N'-phenyl-1,4-phenylenediamine results in increased abundance of N-(1,3-dimethylbutyl)-N'-phenyl-p-phenylenediamine quinone] which results in decreased expression of SEPTIN14 mRNA (PMID 38574660)
- [N-(1,3-dimethylbutyl)-N'-phenyl-1,4-phenylenediamine results in increased abundance of N-(1,3-dimethylbutyl)-N'-phenyl-p-phenylenediamine quinone] which results in decreased expression of SERPINA3A mRNA (PMID 38574660)
- [N-(1,3-dimethylbutyl)-N'-phenyl-1,4-phenylenediamine results in increased abundance of N-(1,3-dimethylbutyl)-N'-phenyl-p-phenylenediamine quinone] which results in decreased expression of SERPINA5 mRNA (PMID 38574660)
- [N-(1,3-dimethylbutyl)-N'-phenyl-1,4-phenylenediamine results in increased abundance of N-(1,3-dimethylbutyl)-N'-phenyl-p-phenylenediamine quinone] which results in decreased expression of SFT2D2 mRNA (PMID 38574660)
- [N-(1,3-dimethylbutyl)-N'-phenyl-1,4-phenylenediamine results in increased abundance of N-(1,3-dimethylbutyl)-N'-phenyl-p-phenylenediamine quinone] which results in decreased expression of SGPL1 mRNA (PMID 38574660)
- [N-(1,3-dimethylbutyl)-N'-phenyl-1,4-phenylenediamine results in increased abundance of N-(1,3-dimethylbutyl)-N'-phenyl-p-phenylenediamine quinone] which results in decreased expression of SGPP1 mRNA (PMID 38574660)
- [N-(1,3-dimethylbutyl)-N'-phenyl-1,4-phenylenediamine results in increased abundance of N-(1,3-dimethylbutyl)-N'-phenyl-p-phenylenediamine quinone] which results in decreased expression of SGPP1 protein (PMID 38574660)
- [N-(1,3-dimethylbutyl)-N'-phenyl-1,4-phenylenediamine results in increased abundance of N-(1,3-dimethylbutyl)-N'-phenyl-p-phenylenediamine quinone] which results in decreased expression of SH2D4A mRNA (PMID 38574660)
- [N-(1,3-dimethylbutyl)-N'-phenyl-1,4-phenylenediamine results in increased abundance of N-(1,3-dimethylbutyl)-N'-phenyl-p-phenylenediamine quinone] which results in decreased expression of SH3GL2 mRNA (PMID 38574660)
- [N-(1,3-dimethylbutyl)-N'-phenyl-1,4-phenylenediamine results in increased abundance of N-(1,3-dimethylbutyl)-N'-phenyl-p-phenylenediamine quinone] which results in increased expression of SHF mRNA (PMID 38574660)
- [N-(1,3-dimethylbutyl)-N'-phenyl-1,4-phenylenediamine results in increased abundance of N-(1,3-dimethylbutyl)-N'-phenyl-p-phenylenediamine quinone] which results in decreased expression of SHOC2 mRNA (PMID 38574660)
